Organism: Homo sapiens
Source: CSPA celltype, cell type

Members (196):
1. ADAM10, ADAM17, ADGRE5, ADGRF1, ADGRG6, ADGRL2, AGRN, ALCAM, AMIGO2, ANO6, APOH, AREG, ATP1B1, ATP1B3, ATRN, AXL, BMP1, BRI3BP, BSG, BTD, C1orf159, C3, CACNA2D1, CACNG6, CADM4, CANX, CCT4, CD109, CD274, CD276, CD44, CD46, CD47, CD55, CD58, CD59, CD63, CDCP1, CDSN, CEACAM1, CEMIP2, CHST6, CLDND1, CLU, CNNM4, COLEC12, CPM, CSPG5, DCBLD1, DCBLD2
2. DPP4, DSG2, ECE1, EFNA5, EGFR, EMB, EPCAM, EPHA2, EPHA3, EPHB2, ERBB2, ERBB3, F3, FAM234A, FREM2, GOLM1, GPR155, GPR39, HLA-DPB1, HLA-F, HNRNPU, HP, HPX, HSP90B1, HYOU1, ICAM1, ICAM5, IFNAR1, IGF1R, IGFBP3, IGHG2, INTS12, ITGA1, ITGA2, ITGA3, ITGA5, ITGA6, ITGAV, ITGB1, ITGB5, ITGB6, ITGB8, JAG1, KIRREL1, L1CAM, LAMA1, LAMA3, LAMA5, LAMB1, LAMB3
3. LAMC1, LAMC2, LGALS3BP, LNPEP, LTBP1, LTBR, LY75, LYPD3, M6PR, MCAM, MET, MICA, MPZL1, MPZL2, MST1R, NCAM1, NECTIN3, NEO1, NPTN, NT5E, PACC1, PCDH1, PCDHGB1, PIGS, PLAU, PLAUR, PLOD3, PLPP2, PLTP, PLXNA1, PLXNB1, PLXNB2, PON1, PPIB, PRNP, PROM1, PROM2, PTGFRN, PTGIR, PTK7, PTPRF, PTPRJ, ROR1, RPL27A, RPL28, RPL32, RPL35A, S1PR2, SDK1, SEMA7A
4. SERINC1, SEZ6L2, SIRPA, SLC11A2, SLC19A2, SLC1A4, SLC1A5, SLC22A4, SLC29A1, SLC29A2, SLC2A1, SLC38A1, SLC39A14, SLC39A6, SLC3A2, SLC43A3, SLC44A2, SLC5A1, SLC6A14, SLC6A8, SLC7A1, SLC9A7, SLCO3A1, SLCO4A1, SMPDL3B, SNRPD2, SORCS1, SPPL2A, ST14, SYPL1, TACSTD2, TFPI, TFPI2, TFRC, THBS1, THY1, TM9SF3, TPBG, TSPAN13, TSPAN15, TSPAN3, TSPAN6, TSPAN8, VASN, VTN, YBX1

Category: CaLu3